Candidate Homo sapiens genes, from OCR of the figure and alias matching: MBTPS1

Caption: Simplified pathway of sphingolipid metabolism. The interconversion of ceramide, sphingosine and sphingosine-1-phosphate (S1P) is shown.
Paper: Improved synthesis of a fluorogenic ceramidase substrate. Zuping Xia, et al. Bioorg Med Chem. ;18(3):1003-1009. PMC2841511, F1
Pathway figure: Simplified pathway of sphingolipid metabolism
